# (-)-sophorol:NADP+ oxidoreductase
KEGG reaction R07751

Equation:
2',7-Dihydroxy-4',5'-methylenedioxyisoflavone + NADPH + H+ <=> (-)-Sophorol + NADP+

Compounds:
* NADPH (C00005, C21H30N7O17P3)
* NADP+ (C00006, C21H29N7O17P3)
* H+ (C00080, H)
* 2',7-Dihydroxy-4',5'-methylenedioxyisoflavone (C16226, C16H10O6)
* (-)-Sophorol (C16228, C16H12O6)

Substrate-product pairs:
* NADPH / NADP+ (RC00001)
* 2',7-Dihydroxy-4',5'-methylenedioxyisoflavone / (-)-Sophorol (RC00805)

Pathways:
* Isoflavonoid biosynthesis (map00943)

Enzymes:
* 2'-hydroxyisoflavone reductase (EC 1.3.1.45)

Orthologs:
* 2'-hydroxyisoflavone reductase (IFR, K05281)
